Apobr (MGI:MGI:2176230)
Organism: Mus musculus
Type: Gene Ontology causal activity model

Annotated activities:
- Apobr acts causally upstream of or within triglyceride metabolic process [direct assay: PMID 12177162]
- Apobr has very-low-density lipoprotein particle receptor activity [direct assay: PMID 12177162]